Pyrimidine metabolism in an organism that the file does not name
Subsystem of Published model mus_musculus, a genome-scale metabolic model of an organism that the file does not name. It holds 89 reactions.
The model file names no subsystems; reactions are grouped by the subsystem or pathway that their identifiers have in BiGG, VMH, KEGG or MetaCyc, so a group may be only a fragment of its pathway.

- H2O + UDP → UMP in the cytosol. UDP diphosphohydrolase, no gene assigned.
- ATP + UMP ⇌ ADP + UDP in the cytosol. ATP:nucleoside-phosphate phosphotransferase, no gene assigned.
- H2O + UMP → Uridine in the cytosol. Uridine 5'-monophosphate phosphohydrolase, no gene assigned.
- ATP + Uridine → ADP + UMP in the cytosol. ATP:uridine 5'-phosphotransferase, no gene assigned.
- UTP + Uridine → UDP + UMP in the cytosol. UTP:uridine 5'-phosphotransferase, no gene assigned.
- GTP + Uridine → GDP + UMP in the cytosol. GTP:uridine 5'-phosphotransferase, no gene assigned.
- ITP + Uridine → IDP + UMP in the cytosol. ITP:uridine 5'-phosphotransferase, no gene assigned.
- H2O + Uridine → Uracil + D-Ribose in the cytosol. Uridine ribohydrolase, no gene assigned.
- 5,6-Dihydrouracil ⇌ NADPH + H+ + Uracil in the cytosol. 5,6-Dihydrouracil:NADP+ oxidoreductase, no gene assigned.
- Uridine ⇌ Uracil + alpha-D-Ribose 1-phosphate in the cytosol. Uridine:orthophosphate ribosyltransferase, no gene assigned.
- Deoxyuridine ⇌ Uracil + 2-Deoxy-D-ribose 1-phosphate in the cytosol. deoxyuridine:orthophosphate 2-deoxy-D-ribosyltransferase;, no gene assigned.
- Cytidine ⇌ Cytosine + alpha-D-Ribose 1-phosphate in the cytosol. Cytidine:orthophosphate alpha-D-ribosyltransferase, no gene assigned.
- H2O + Cytosine → NH3 + Uracil in the cytosol. Cytosine aminohydrolase, no gene assigned.
- dATP + Uridine → UMP + dADP in the cytosol. dATP:uridine 5'-phosphotransferase, no gene assigned.
- dGTP + Uridine → UMP + dGDP in the cytosol. dGTP:uridine 5'-phosphotransferase, no gene assigned.
- Uridine + dTTP → UMP + dTDP in the cytosol. dTTP:uridine 5'-phosphotransferase, no gene assigned.
- H2O + dTDP → dTMP in the cytosol. dTDP diphosphohydrolase, no gene assigned.
- H2O + dTMP → Thymidine in the cytosol. Thymidylate 5'-phosphohydrolase, no gene assigned.
- ATP + Thymidine → ADP + dTMP in the cytosol. ATP:thymidine 5'-phosphotransferase, no gene assigned.
- ATP + dTMP ⇌ ADP + dTDP in the cytosol. ATP:dTMP phosphotransferase, no gene assigned.
- ATP + dTDP ⇌ ADP + dTTP in the cytosol. ATP:nucleoside-diphosphate phosphatransferase, no gene assigned.
- dTTP ⇌ Pyrophosphate in the cytosol. Thymidine triphosphate:DNA deoxynucleotidyltransferase, no gene assigned.
- H2O + dTTP → dTDP in the cytosol. dTTP nucleotidohydrolase, no gene assigned.
- dTTP + Cytidine → CMP + dTDP in the cytosol. dTTP:cytidine 5'-phosphotransferase, no gene assigned.
- 5,10-Methylenetetrahydrofolate + dUMP ⇌ dTMP + Dihydrofolate in the cytosol. 5,1NA-Methylenetetrahydrofolate:dUMP C-methyltransferase, no gene assigned.
- Thymidine → Thymine + 2-Deoxy-D-ribose 1-phosphate in the cytosol. Thymidine:orthophosphate deoxyribosyltransferase, no gene assigned.
- 5,6-Dihydrothymine ⇌ NADPH + H+ + Thymine in the cytosol. 5,6-Dihydrothymine:NADP+ oxidoreductase, no gene assigned.
- Uridine + dCTP → UMP + dCDP in the cytosol. dCTP:uridine 5'-phosphotransferase, no gene assigned.
- ATP + dCMP ⇌ ADP + dCDP in the cytosol. ATP:CMP phosphotransferase, no gene assigned.
- ATP + dCDP ⇌ ADP + dCTP in the cytosol. ATP:nucleoside-diphosphate phosphatransferase, no gene assigned.
- dCTP ⇌ Pyrophosphate in the cytosol. Deoxycytidine triphosphate:DNA deoxynucleotidyltransferase, no gene assigned.
- dCTP + Cytidine → CMP + dCDP in the cytosol. dCTP:cytidine 5'-phosphotransferase, no gene assigned.
- Uridine + dUTP → UMP + dUDP in the cytosol. dUTP:uridine 5'-phosphotransferase, no gene assigned.
- ATP + dUMP ⇌ ADP + dUDP in the cytosol. ATP:dTMP phosphotransferase, no gene assigned.
- ATP + dUDP ⇌ ADP + dUTP in the cytosol. ATP:nucleoside-diphosphate phosphatransferase, no gene assigned.
- H2O + dUTP → Pyrophosphate + dUMP in the cytosol. dUTP nucleotidohydrolase, no gene assigned.
- H2O + dUMP → Deoxyuridine in the cytosol. 5'-nucleotidase (dUMP), no gene assigned.
- ATP + Deoxyuridine → ADP + dUMP in the cytosol. ATP:deoxyuridine 5'-phosphotransferase, no gene assigned.
- dUTP + Cytidine → CMP + dUDP in the cytosol. dUTP:cytidine 5'-phosphotransferase, no gene assigned.
- ATP + UDP ⇌ ADP + UTP in the cytosol. ATP:nucleoside-diphosphate phosphatransferase, no gene assigned.
- H2O + UTP → UDP in the cytosol. UTP diphosphohydrolase, no gene assigned.
- UTP → Pyrophosphate in the cytosol. UTP:RNA uridylyltransferase, no gene assigned.
- UTP + Cytidine → UDP + CMP in the cytosol. UTP:cytidine 5'-phosphotransferase, no gene assigned.
- ATP + NH3 + UTP → ADP + CTP in the cytosol. UTP:ammonia ligase(ADP-forming), no gene assigned.
- CTP → Pyrophosphate in the cytosol. Uridine triphosphate:RNA nucleotidyltransferase (DNA-directed), no gene assigned.
- H2O + CTP → CDP in the cytosol. CTP diphosphohydrolase, no gene assigned.
- ATP + CMP ⇌ ADP + CDP in the cytosol. ATP:CMP phosphotransferase, no gene assigned.
- H2O + CDP → CMP in the cytosol. CDP diphosphohydrolase, no gene assigned.
- ATP + CDP ⇌ ADP + CTP in the cytosol. ATP:nucleoside-diphosphate phosphatransferase, no gene assigned.
- CDP + Thioredoxin → H2O + Oxidized thioredoxin + dCDP in the cytosol. 2'-Deoxycytidine diphosphate:oxidized-thioredoxin 2'-oxidoreductase, no gene assigned.
- NADPH + H+ + Oxidized thioredoxin → Thioredoxin in the cytosol. NADPH:oxidized-thioredoxin oxidoreductase, no gene assigned.
- UDP + Thioredoxin → H2O + Oxidized thioredoxin + dUDP in the cytosol. 2'-Deoxyuridine 5'-diphosphate:oxidized-thioredoxin, no gene assigned.
- H2O + ATP + L-Glutamine + UTP → ADP + L-Glutamate + CTP in the cytosol. UTP:ammonia ligase(ADP-forming), no gene assigned.
- H2O + UTP → Pyrophosphate + UMP in the cytosol. Uridine triphosphate pyrophosphohydrolase, no gene assigned.
- H2O + UDP-glucose → alpha-D-Glucose 1-phosphate + UMP in the cytosol. UDPglucose pyrophosphohydrolase, no gene assigned.
- Orthophosphate_mt ⇌ UDP_mt in the mitochondria. Polyribonucleotide:orthophosphate nucleotidyltransferase, no gene assigned.
- Orthophosphate_mt ⇌ CDP_mt in the mitochondria. Polyribonucleotide:orthophosphate nucleotidyltransferase, no gene assigned.
- ATP_mt + CDP_mt ⇌ ADP_mt + CTP_mt in the mitochondria. ATP:nucleoside-diphosphate phosphatransferase, no gene assigned.
- ATP_mt + dTDP_mt ⇌ ADP_mt + dTTP_mt in the mitochondria. ATP:nucleoside-diphosphate phosphatransferase, no gene assigned.
- ATP_mt + dCDP_mt ⇌ ADP_mt + dCTP_mt in the mitochondria. ATP:nucleoside-diphosphate phosphatransferase, no gene assigned.
- ATP_mt + dUDP_mt ⇌ ADP_mt + dUTP_mt in the mitochondria. ATP:nucleoside-diphosphate phosphatransferase, no gene assigned.
- H2O + CMP → Cytidine in the cytosol. Cytidine-5'-monophosphate phosphohydrolase, no gene assigned.
- ATP + Cytidine → ADP + CMP in the cytosol. ATP:cytidine 5'-phosphotransferase, no gene assigned.
- GTP + Cytidine → GDP + CMP in the cytosol. GTP:cytidine 5'-phosphotransferase, no gene assigned.
- ITP + Cytidine → CMP + IDP in the cytosol. ITP:cytidine 5'-phosphotransferase, no gene assigned.
- dATP + Cytidine → CMP + dADP in the cytosol. dATP:cytidine 5'-phosphotransferase, no gene assigned.
- H2O + Cytidine → NH3 + Uridine in the cytosol. Cytidine aminohydrolase, no gene assigned.
- dGTP + Cytidine → CMP + dGDP in the cytosol. dGTP:cytidine 5'-phosphotransferase, no gene assigned.
- H2O + Cytidine → D-Ribose + Cytosine in the cytosol. Cytidine ribohydrolase, no gene assigned.
- H2O + 2 ATP + L-Glutamine + HCO3- → 2 ADP + L-Glutamate + Carbamoyl phosphate in the cytosol. Carbon-dioxide:L-glutamine amido-ligase (ADP-forming,, no gene assigned.
- L-Aspartate + Carbamoyl phosphate → N-Carbamoyl-L-aspartate in the cytosol. Carbamoyl-phosphate:L-aspartate carbamoyltransferase, no gene assigned.
- H2O + (S)-Dihydroorotate ⇌ N-Carbamoyl-L-aspartate in the cytosol. (S)-Dihydroorotate amidohydrolase, no gene assigned.
- H2O + P1,P4-Bis(5'-uridyl) tetraphosphate → UTP + UMP in the cytosol. P1,P4-Bis(5'-nucleosyl)-tetraphosphate nucleotidohydrolase, no gene assigned.
- ATP_mt + Thymidine_mt → ADP_mt + dTMP_mt in the mitochondria. ATP:thymidine 5'-phosphotransferase, no gene assigned.
- Oxygen_mt [cytosol] + (S)-Dihydroorotate_mt [mitochondria] ⇌ H2O2_mt [mitochondria] + Orotate_mt [mitochondria]. (S)-Dihydroorotate:oxygen oxidoreductase, no gene assigned.
- Oxygen + (S)-Dihydroorotate ⇌ H2O2 + Orotate in the cytosol. (S)-Dihydroorotate:oxygen oxidoreductase, no gene assigned.
- 5-Phospho-alpha-D-ribose 1-diphosphate + Orotate → Pyrophosphate + Orotidine 5'-phosphate in the cytosol. Orotidine-5'-phosphate:pyrophosphate phosphoribosyltransferase, no gene assigned.
- Orotidine 5'-phosphate → CO2 + UMP in the cytosol. Orotidine-5'-phosphate carboxy-lyase, no gene assigned.
- NADPH_mt [mitochondria] + H+_mt [cytosol] + Oxidized thioredoxin_mt [mitochondria] → NADP+_mt [mitochondria] + Thioredoxin_mt [mitochondria]. NADPH:oxidized-thioredoxin oxidoreductase, no gene assigned.
- ATP_mt + Deoxyuridine_mt → ADP_mt + dUMP_mt in the mitochondria. ATP:deoxyuridine 5'-phosphotransferase, no gene assigned.
- H2O + 5,6-Dihydrouracil ⇌ 3-Ureidopropionate in the cytosol. 5,6-Dihydrouracil amidohydrolase, no gene assigned.
- H2O + 3-Ureidopropionate → CO2 + NH3 + beta-Alanine in the cytosol. N-Carbamoyl-beta-alanine amidohydrolase, no gene assigned.
- H2O + 5,6-Dihydrothymine ⇌ 3-Ureidoisobutyrate in the cytosol. 5,6-Dihydrothymine amidohydrolase, no gene assigned.
- H2O + 3-Ureidoisobutyrate → CO2 + NH3 + 3-Aminoisobutanoate in the cytosol. 3-Ureidoisobutyrate amidohydrolase, no gene assigned.
- H2O + 2',3'-Cyclic CMP → 3'-CMP in the cytosol. 2',3'-Cyclic CMP 3'-nucleotidohydrolase, no gene assigned.
- H2O + dCMP → NH3 + dUMP in the cytosol. dCMP aminohydrolase, no gene assigned.
- H2O + dCMP → Deoxycytidine in the cytosol. 2'-Deoxycytidine 5'-monophosphate phosphohydrolase, no gene assigned.
- ATP + Deoxycytidine → ADP + dCMP in the cytosol. ATP:deoxycitidine 5'-phosphotransferase, no gene assigned.
- H2O + Deoxycytidine → NH3 + Deoxyuridine in the cytosol. Deoxycytidine aminohydrolase, no gene assigned.